3'-O-(4-benzoyl)benzoyladenosine 5'-triphosphate
Rattus norvegicus, Comparative Toxicogenomics Database, MeSH C033901

3'-O-(4-benzoyl)benzoyladenosine 5'-triphosphate results in increased activity of protein:
- P2rx7 (PMID 10860929)

3'-O-(4-benzoyl)benzoyladenosine 5'-triphosphate results in increased phosphorylation of protein:
- Syn1 (PMID 18242779)

Interactions in context:
- 3'-O-(4-benzoyl)benzoyladenosine 5'-triphosphate promotes the reaction [[Oleic Acid co-treated with Palmitic Acid] results in increased secretion of IL6 protein] (PMID 25348860)
- coomassie Brilliant Blue inhibits the reaction [3'-O-(4-benzoyl)benzoyladenosine 5'-triphosphate promotes the reaction [[Oleic Acid co-treated with Palmitic Acid] results in increased secretion of IL6 protein]] (PMID 25348860)
- Resveratrol inhibits the reaction [3'-O-(4-benzoyl)benzoyladenosine 5'-triphosphate promotes the reaction [[Oleic Acid co-treated with Palmitic Acid] results in increased secretion of IL6 protein]] (PMID 25348860)
- SB 203580 inhibits the reaction [3'-O-(4-benzoyl)benzoyladenosine 5'-triphosphate promotes the reaction [[Oleic Acid co-treated with Palmitic Acid] results in increased secretion of IL6 protein]] (PMID 25348860)
- [3'-O-(4-benzoyl)benzoyladenosine 5'-triphosphate results in increased activity of P2RX7 protein] which results in increased phosphorylation of SYN1 protein (PMID 18242779)
- coomassie Brilliant Blue inhibits the reaction [3'-O-(4-benzoyl)benzoyladenosine 5'-triphosphate results in increased activity of P2RX7 protein] (PMID 10860929)
- ZINC09315614 inhibits the reaction [3'-O-(4-benzoyl)benzoyladenosine 5'-triphosphate results in increased activity of P2RX7 protein] (PMID 27481062)
- coomassie Brilliant Blue inhibits the reaction [3'-O-(4-benzoyl)benzoyladenosine 5'-triphosphate results in increased phosphorylation of SYN1 protein] (PMID 18242779)

Effects on cell and tissue processes:
- [3'-O-(4-benzoyl)benzoyladenosine 5'-triphosphate results in increased activity of P2RX7 protein] which results in increased bleb assembly, in HEK293 Cells (PMID 10860929)
- coomassie Brilliant Blue inhibits the reaction [[3'-O-(4-benzoyl)benzoyladenosine 5'-triphosphate results in increased activity of P2RX7 protein] which results in increased bleb assembly], in HEK293 Cells (PMID 10860929)
- [3'-O-(4-benzoyl)benzoyladenosine 5'-triphosphate results in increased activity of P2RX7 protein] which affects calcium ion homeostasis, in HEK293 Cells (PMID 27481062)
- ZINC09315614 inhibits the reaction [[3'-O-(4-benzoyl)benzoyladenosine 5'-triphosphate results in increased activity of P2RX7 protein] which affects calcium ion homeostasis], in HEK293 Cells (PMID 27481062)
- [3'-O-(4-benzoyl)benzoyladenosine 5'-triphosphate results in increased activity of P2RX7 protein] which results in increased calmodulin-dependent protein kinase activity, in Brain, Cerebellum, Neurons, Cells, Cultured (PMID 18242779)
- 3'-O-(4-benzoyl)benzoyladenosine 5'-triphosphate results in increased calmodulin-dependent protein kinase activity, in Brain, Cerebellum, Neurons, Cells, Cultured (PMID 18242779)
- [3'-O-(4-benzoyl)benzoyladenosine 5'-triphosphate results in increased calmodulin-dependent protein kinase activity] which results in increased phosphorylation of SYN1 protein, in Brain, Cerebellum, Neurons, Cells, Cultured (PMID 18242779)
- 2',3'-dialdehyde ATP inhibits the reaction [[3'-O-(4-benzoyl)benzoyladenosine 5'-triphosphate binds to and results in increased activity of P2RX7 protein] which results in increased cell death], in Retinal Ganglion Cells, Cells, Cultured (PMID 15914640)
- [3'-O-(4-benzoyl)benzoyladenosine 5'-triphosphate binds to and results in increased activity of P2RX7 protein] which results in increased cell death, in Retinal Ganglion Cells, Cells, Cultured (PMID 15914640)
- coomassie Brilliant Blue inhibits the reaction [[3'-O-(4-benzoyl)benzoyladenosine 5'-triphosphate binds to and results in increased activity of P2RX7 protein] which results in increased cell death], in Retinal Ganglion Cells, Cells, Cultured (PMID 15914640)
- Nifedipine inhibits the reaction [[3'-O-(4-benzoyl)benzoyladenosine 5'-triphosphate binds to and results in increased activity of P2RX7 protein] which results in increased cell death], in Retinal Ganglion Cells, Cells, Cultured (PMID 15914640)
- 2',3'-dialdehyde ATP inhibits the reaction [3'-O-(4-benzoyl)benzoyladenosine 5'-triphosphate affects cellular calcium ion homeostasis], in Aorta (PMID 25704409)
- 3'-O-(4-benzoyl)benzoyladenosine 5'-triphosphate affects cellular calcium ion homeostasis, in Aorta (PMID 25704409)
- brilliant blue inhibits the reaction [3'-O-(4-benzoyl)benzoyladenosine 5'-triphosphate affects cellular calcium ion homeostasis], in Aorta (PMID 25704409)
- coomassie Brilliant Blue inhibits the reaction [3'-O-(4-benzoyl)benzoyladenosine 5'-triphosphate affects cellular calcium ion homeostasis], in Aorta (PMID 25704409)
- KN 62 inhibits the reaction [3'-O-(4-benzoyl)benzoyladenosine 5'-triphosphate affects cellular calcium ion homeostasis], in Aorta (PMID 25704409)
- 3-(5-(2,3-dichlorophenyl)-1H-tetrazol-1-yl)methylpyridine inhibits the reaction [3'-O-(4-benzoyl)benzoyladenosine 5'-triphosphate results in increased glutamate secretion, neurotransmission], in Cerebral Cortex, Synaptosomes (PMID 26071109)
- 3'-O-(4-benzoyl)benzoyladenosine 5'-triphosphate results in increased glutamate secretion, neurotransmission, in Cerebral Cortex, Synaptosomes (PMID 26071109)
- brilliant blue inhibits the reaction [3'-O-(4-benzoyl)benzoyladenosine 5'-triphosphate results in increased glutamate secretion, neurotransmission], in Cerebral Cortex, Synaptosomes (PMID 26071109)
- Carbenoxolone inhibits the reaction [3'-O-(4-benzoyl)benzoyladenosine 5'-triphosphate results in increased glutamate secretion, neurotransmission], in Cerebral Cortex, Synaptosomes (PMID 26071109)
- coomassie Brilliant Blue inhibits the reaction [3'-O-(4-benzoyl)benzoyladenosine 5'-triphosphate results in increased glutamate secretion, neurotransmission], in Cerebral Cortex, Synaptosomes (PMID 26071109)
- [3'-O-(4-benzoyl)benzoyladenosine 5'-triphosphate binds to and results in increased activity of P2RX7 protein] which results in increased monoatomic ion transport, in Retinal Ganglion Cells, Cells, Cultured (PMID 15914640)
- Calcium affects the reaction [[3'-O-(4-benzoyl)benzoyladenosine 5'-triphosphate binds to and results in increased activity of P2RX7 protein] which results in increased monoatomic ion transport], in Retinal Ganglion Cells, Cells, Cultured (PMID 15914640)
- coomassie Brilliant Blue inhibits the reaction [[3'-O-(4-benzoyl)benzoyladenosine 5'-triphosphate binds to and results in increased activity of P2RX7 protein] which results in increased monoatomic ion transport], in Retinal Ganglion Cells, Cells, Cultured (PMID 15914640)
- Magnesium deficiency promotes the reaction [[3'-O-(4-benzoyl)benzoyladenosine 5'-triphosphate binds to and results in increased activity of P2RX7 protein] which results in increased monoatomic ion transport], in Retinal Ganglion Cells, Cells, Cultured (PMID 15914640)
- [3'-O-(4-benzoyl)benzoyladenosine 5'-triphosphate results in increased activity of P2RX7 protein] which results in increased positive regulation of neurotransmitter secretion, in Brain, Cerebellum, Neurons, Cells, Cultured (PMID 18242779)
- [3'-O-(4-benzoyl)benzoyladenosine 5'-triphosphate results in increased phosphorylation of SYN1 protein] which results in increased positive regulation of neurotransmitter secretion, in Brain, Cerebellum, Neurons, Cells, Cultured (PMID 18242779)
- 3'-O-(4-benzoyl)benzoyladenosine 5'-triphosphate results in increased positive regulation of neurotransmitter secretion, in Brain, Cerebellum, Neurons, Cells, Cultured (PMID 18242779)
- coomassie Brilliant Blue inhibits the reaction [[3'-O-(4-benzoyl)benzoyladenosine 5'-triphosphate results in increased activity of P2RX7 protein] which results in increased positive regulation of neurotransmitter secretion], in Brain, Cerebellum, Neurons, Cells, Cultured (PMID 18242779)
- coomassie Brilliant Blue inhibits the reaction [3'-O-(4-benzoyl)benzoyladenosine 5'-triphosphate results in increased positive regulation of neurotransmitter secretion], in Brain, Cerebellum, Neurons, Cells, Cultured (PMID 18242779)
- KN 62 inhibits the reaction [3'-O-(4-benzoyl)benzoyladenosine 5'-triphosphate results in increased positive regulation of neurotransmitter secretion], in Brain, Cerebellum, Neurons, Cells, Cultured (PMID 18242779)
- KN 93 inhibits the reaction [3'-O-(4-benzoyl)benzoyladenosine 5'-triphosphate results in increased positive regulation of neurotransmitter secretion], in Brain, Cerebellum, Neurons, Cells, Cultured (PMID 18242779)
- 2',3'-dialdehyde ATP inhibits the reaction [3'-O-(4-benzoyl)benzoyladenosine 5'-triphosphate results in increased vasoconstriction], in Aorta (PMID 25704409)
- 3'-O-(4-benzoyl)benzoyladenosine 5'-triphosphate results in increased vasoconstriction, in Aorta (PMID 25704409)
- brilliant blue inhibits the reaction [3'-O-(4-benzoyl)benzoyladenosine 5'-triphosphate results in increased vasoconstriction], in Aorta (PMID 25704409)
- coomassie Brilliant Blue inhibits the reaction [3'-O-(4-benzoyl)benzoyladenosine 5'-triphosphate results in increased vasoconstriction], in Aorta (PMID 25704409)
- KN 62 inhibits the reaction [3'-O-(4-benzoyl)benzoyladenosine 5'-triphosphate results in increased vasoconstriction], in Aorta (PMID 25704409)
